Ndufab1 (MGI:MGI:1917566)
GO-CAM causal activity model. Organism: Mus musculus.

Other statements:
- Ndufab1 (located in mitochondrion (part of brain)) [PMID 14651853]
- Ndufab1 (located in mitochondrion (part of heart)) [PMID 14651853]
- Ndufab1 (located in mitochondrion (part of liver)) [PMID 14651853]
- Ndufab1 (located in mitochondrion (part of metanephros)) [PMID 14651853]
- Ndufab1 (located in mitochondrion) [PMID 18614015]